Pathway figure: Transcriptional regulation network of the genes involved in ABA production and inactivation
Paper: Molecular Mechanism for the Regulation of ABA Homeostasis During Plant Development and Stress Responses. Yanlin Ma, et al. Int J Mol Sci. 2018 Nov;19(11):3643. PMC6274696, F2

Caption: Transcriptional regulation network of the genes involved in ABA production and inactivation. Transcription factors in upper half of the nucleus positively contribute ABA content while transcription factors in the lower half play the opposite role. In nucleus, green and blue lines show promoter region of the related genes, arrow heads (brown) and end lines (blue) indicate positive and negative regulation, respectively. Green and blue dotted arrows represent nuclear export of the mRNA involved in ABA production and inactivation, respectively. Brown dotted arrow from cytosol to nucleus indicates an unknown pathway. In cytosol, green arrow indicates ABA catabolic pathway. In plastid, green arrows and dotted arrows represent ABA one-step and multi-step biosynthetic pathway, respectively. In ER, green arrow indicates ABA glycosylation pathway. ER, endoplasmic Reticulum.
